# pld6, phospholipase D family, member 6 (Danio rerio)

Lipid-related gene in the LIPID MAPS Proteome Database (LMP012129). Gene ID 567338. UniProt A3KNW0.

Synonyms: fc55d08; wu:fc55d08; zgc:162591
Alternate names: mitochondrial cardiolipin hydrolase; PLD 6; mitoPLD; phospholipase D6; choline phosphatase 6; mitochondrial phospholipase; phosphatidylcholine-hydrolyzing phospholipase D6; probable phospholipase D family member FLJ33580 homolog
EC Number: 3.1.-.-
Function: Regulates mitochondrial shape through facilitating mitochondrial fusion. During spermatogenesis, plays a critical role in PIWI-interacting RNA (piRNA) biogenesis (By similarity). piRNAs provide essential protection against the activity of mobile genetic elements. piRNA-mediated transposon silencing is thus critical for maintaining genome stability, in particular in germline cells when transposons are mobilized as a consequence of wide-spread genomic demethylation. Has been shown to be a backbone-non-specific, single strand-specific nuclease, cleaving either RNA or DNA substrates with similar affinity (By similarity). Produces 5' phosphate and 3' hydroxyl termini, suggesting it could directly participate in the processing of primary piRNA transcripts (By similarity). Has been proposed to act as a cardiolipin hydrolase to generate phosphatidic acid at mitochondrial surface. Although it cannot be excluded that it can act as a phospholipase in some circumstances, this activity could not be confirmed (By similarity). {ECO:0000250}.
Similarity: Belongs to the phospholipase D family. MitoPLD/Zucchini subfamily. {ECO:0000305}.
Similarity: Contains 1 PLD phosphodiesterase domain. {ECO:0000305}.
Subcellular Location: Mitochondrion outer membrane {ECO:0000250}; Single-pass membrane protein {ECO:0000250}.
Subunit: Homodimer. {ECO:0000250}.
Reactome pathways: Glycerophospholipid biosynthesis; Metabolism of lipids and lipoproteins; Phospholipid metabolism; Synthesis of PG
GO function: cardiolipin hydrolase activity (ISS); endonuclease activity (IEA); metal ion binding (IEA); protein homodimerization activity (ISS)
GO process: DNA methylation involved in gamete generation (ISS); lipid catabolic process (IEA); meiotic nuclear division (ISS); mitochondrial fusion (ISS); P granule organization (ISS); piRNA metabolic process (ISS); spermatid development (ISS)
GO component: integral component of membrane (IEA); mitochondrial outer membrane (ISS)
Domains: Phospholipase D-like domain